Reaction: TCE epoxide <=> Dichloroacetate
KEGG reaction R09143

Equation:
TCE epoxide <=> Dichloroacetate

Compounds:
* TCE epoxide (C11148, C2HCl3O)
* Dichloroacetate (C11149, C2H2Cl2O2)

Substrate-product pairs:
* TCE epoxide / Dichloroacetate (RC03028)

Pathways:
* Chloroalkane and chloroalkene degradation (map00625)
* Microbial metabolism in diverse environments (map01120)

Comment:
* spontaneous
* multi-step reaction (see R07102+R07103)
